# Checkpoint: Nectin
Organism: Homo sapiens
Source: ICELLNET v2

Ligand -> receptor pairs (+ joins subunits):
1. PVR -> CD226 (PMID 15034010)
2. NECTIN2 -> CD226 (PMID 27192565)
3. PVR -> CD96 (PMID 9626554)
4. NECTIN1 -> CD96 (PMID 26927206)
5. NECTIN2 -> CD96 (PMID 27192565)
6. NECTIN2 -> PVRIG (PMID 26755705)
7. NECTIN3 -> TIGIT (PMID 26927206)
8. NECTIN2 -> TIGIT (PMID 27192565)
9. PVR -> TIGIT (PMID 27192565)

Ligand-side genes: NECTIN1 (Nectin-1); NECTIN2 (Nectin-2); NECTIN3 (Nectin-3); PVR (Poliovirus receptor)
Receptor genes: CD226 (CD226 antigen); CD96 (T-cell surface protein tactile); PVRIG (Transmembrane protein PVRIG); TIGIT (T-cell immunoreceptor with Ig and ITIM domains)